{[alpha-D-Man-(1->2)]-alpha-D-Man-(1->6)}60-(Man9GlcNAc2-[protein] (cpd45074) in ModelSEED biochemistry

formula C230H382N4O187R3, charge 1; SMILES *[NH2+][C@@H](CC(=O)NC1O[C@H](CO)[C@@H](O[C@@H]2O[C@H](CO)[C@@H](O[C@@H]3O[C@H](CO[C@H]4O[C@H](CO[C@H]5O[C@H](CO)[C@@H](O)[C@H](O)[C@@H]5O[C@H]5O[C@H](CO)[C@@H](O)[C@H](O)[C@@H]5O)[C@@H](O)[C@H](O[C@H]5O[C@H](CO[C@H]6O[C@H](CO[C@H]7O[C@H](CO[C@H]8O[C@H](CO[C@H]9O[C@H](CO[C@H]%10O[C@H](CO[C@H]%11O[C@H](CO[C@H]%12O[C@H](CO[C@H]%13O[C@H](CO[C@H]%14O[C@H](CO[C@H]%15O[C@H](CO[C@H]%16O[C@H](CO[C@H]%17O[C@H](CO[C@H]%18O[C@H](CO[C@H]%19O[C@H](CO*)[C@@H](O)[C@H](O)[C@@H]%19O[C@H]%19O[C@H](CO)[C@@H](O)[C@H](O)[C@@H]%19O)[C@@H](O)[C@H](O)[C@@H]%18O[C@H]%18O[C@H](CO)[C@@H](O)[C@H](O)[C@@H]%18O)[C@@H](O)[C@H](O)[C@@H]%17O[C@H]%17O[C@H](CO)[C@@H](O)[C@H](O)[C@@H]%17O)[C@@H](O)[C@H](O)[C@@H]%16O[C@H]%16O[C@H](CO)[C@@H](O)[C@H](O)[C@@H]%16O)[C@@H](O)[C@H](O)[C@@H]%15O[C@H]%15O[C@H](CO)[C@@H](O)[C@H](O)[C@@H]%15O)[C@@H](O)[C@H](O)[C@@H]%14O[C@H]%14O[C@H](CO)[C@@H](O)[C@H](O)[C@@H]%14O)[C@@H](O)[C@H](O)[C@@H]%13O[C@H]%13O[C@H](CO)[C@@H](O)[C@H](O)[C@@H]%13O)[C@@H](O)[C@H](O)[C@@H]%12O[C@H]%12O[C@H](CO)[C@@H](O)[C@H](O)[C@@H]%12O)[C@@H](O)[C@H](O)[C@@H]%11O[C@H]%11O[C@H](CO)[C@@H](O)[C@H](O)[C@@H]%11O)[C@@H](O)[C@H](O)[C@@H]%10O[C@H]%10O[C@H](CO)[C@@H](O)[C@H](O)[C@@H]%10O)[C@@H](O)[C@H](O)[C@@H]9O[C@H]9O[C@H](CO)[C@@H](O)[C@H](O)[C@@H]9O)[C@@H](O)[C@H](O)[C@@H]8O[C@H]8O[C@H](CO)[C@@H](O)[C@H](O)[C@@H]8O)[C@@H](O)[C@H](O)[C@@H]7O)[C@@H](O)[C@H](O)[C@@H]6O)[C@@H](O)[C@H](O)[C@@H]5O)[C@@H]4O)[C@@H](O)[C@H](O[C@H]4O[C@H](CO[C@H]5O[C@H](CO)[C@@H](O)[C@H](O)[C@@H]5O)[C@@H](O)[C@H](O)[C@@H]4O[C@H]4O[C@H](CO)[C@@H](O)[C@H](O)[C@@H]4O[C@H]4O[C@H](CO)[C@@H](O)[C@H](O)[C@@H]4O)[C@@H]3O)[C@H](O)[C@H]2NC(C)=O)[C@H](O)[C@H]1NC(C)=O)C(*)=O

MetaCyc Man-12-mannan-Mannoproteins

Formed in:
- GDP-mannose + [alpha-D-Man-(1->6)]60-(Man9GlcNAc2-[protein] <=> GDP + H+ + {[alpha-D-Man-(1->2)]-alpha-D-Man-(1->6)}60-(Man9GlcNAc2-[protein] (rxn60619)
Consumed in:
- GDP-mannose + {[alpha-D-Man-(1->2)]-alpha-D-Man-(1->6)}60-(Man9GlcNAc2-[protein] <=> GDP + H+ (rxn58424)